# hapalindole-type alkaloid chlorinase
EC 1.14.20.14
Class: Oxidoreductases > Acting on paired donors, with incorporation or reduction of molecular oxygen > With 2-oxoglutarate as one donor, and the other dehydrogenated
Systematic name: 12-epi-fischerindole U,2-oxoglutarate:oxygen oxidoreductase (13-halogenating)
Also called: ambO5 (gene name); welO5 (gene name)

Reaction
- (1) hapalindole U + 2-oxoglutarate + O2 + chloride = hapalindole G + succinate + CO2 + H2O
- (2)12-epi-fischerindole U + 2-oxoglutarate + O2 + chloride = 12-epi-fischerindole G + succinate + CO2 + H2O

Reactions in KEGG
- Hapalindole U + 2-Oxoglutarate + Oxygen + Cl- <=> Hapalindole G + Succinate + CO2 + H2O (R12165)
- 12-epi-Fischerindole U + 2-Oxoglutarate + Oxygen + Cl- <=> 12-epi-Fischerindole G + Succinate + CO2 + H2O (R12166)

Substrates
- hapalindole U; 2-oxoglutarate; O2; chloride; 12-epi-fischerindole U

Products
- hapalindole G; succinate; CO2; H2O; 12-epi-fischerindole G

Comment
- The enzyme, characterized from hapalindole-type alkaloids-producing cyanobacteria, is a specialized iron(II)/2-oxoglutarate-dependent oxygenase that catalyses the chlorination of its substrates in a reaction that requires oxygen, chloride ions, iron(II) and 2-oxoglutarate.

Orthologs
- hapalindole-type alkaloid chlorinase (ambO5, welO5, K22996)

History
- EC 1.14.20.14 created 2018

References
- Hillwig ML and Liu X. A new family of iron-dependent halogenases acts on freestanding substrates. Nat Chem Biol 10:921-3 (2014) PMID:25218740
- Zhu Q et al. Aliphatic Halogenase Enables Late-Stage C-H Functionalization: Selective Synthesis of a Brominated Fischerindole Alkaloid with Enhanced Antibacterial Activity. Chembiochem 17:466-70 (2016) PMID:26749394
- Hillwig ML et al. Discovery of a Promiscuous Non-Heme Iron Halogenase in Ambiguine Alkaloid Biogenesis: Implication for an Evolvable Enzyme Family for Late-Stage Halogenation of Aliphatic Carbons in Small Molecules. Angew Chem Int Ed Engl 55:5780-4 (2016) PMID:27027281
